Transcriptomic Analysis Reveals That Granulocyte Colony-Stimulating Factor Trigger a Novel Signaling Pathway (TAF9-P53-TRIAP1-CASP3) to Protect Retinal Ganglion Cells after Ischemic Optic Neuropathy
Transcriptomic Analysis Reveals That Granulocyte Colony-Stimulating Factor Trigger a Novel Signaling Pathway (TAF9-P53-TRIAP1-CASP3) to Protect Retinal Ganglion Cells after Ischemic Optic Neuropathy. Rong-Kung Tsai, et al. Int J Mol Sci. 2022 Aug;23(15):8359. PMC9368818, F9

The graphic abstract of the protective mechanism of G-CSF after ON infarct. G-CSF treatment induces the level of TAF9 to prevent TP53 degradation. The binding complex of TP53 and TAF9 induces the level of TRIAP1 to inhibit the level of cleaved CASP3; as a result, the RGC apoptosis is inhibited by treating G-CSF. (↑: increase; ↓: decrease).

Text mining of the figure suggests these Homo sapiens genes: TP53, TAF9, TRIAP1, CASP3
Text mining of the figure suggests these Mus musculus genes: Taf9, Triap1, Casp3
